# Adenylate cyclase bound to G(s) subunit alpha

Organism: Homo sapiens
Cofactors: Guanosine triphosphate, Magnesium

## Reactions it takes part in
Adenylate cyclase type 2 + Guanine nucleotide-binding protein alpha => Adenylate cyclase bound to G(s) subunit alpha

## Subunits
Adenylate cyclase type 2 (ADCY2, UniProt Q08462), EC 4.6.1.1. This is a membrane-bound, calmodulin-insensitive adenylyl cyclase.
Guanine nucleotide-binding protein G(s) subunit alpha isoforms short (GNAS, UniProt P63092). Guanine nucleotide-binding proteins (G proteins) are involved as modulators or transducers in various transmembrane signaling systems. The G(s) protein is involved in hormonal regulation of adenylate cyclase:it activates the cyclase in response to beta-adrenergic stimuli